Calycosin (cpd01100) in ModelSEED biochemistry

formula C16H11O5, charge -1, mass 284.0; SMILES COc1ccc(-c2coc3cc([O-])ccc3c2=O)cc1O; InChIKey ZZAJQOPSWWVMBI-UHFFFAOYSA-M

Synonyms: 3',7-dihydroxy-4'-methoxyisoflavone; 3'-hydroxyformononetin; 3-(3-hydroxy-4-methoxyphenyl)-4-oxo-4H-chromen-7-olate

KEGG C01562; MetaCyc CPD-9539; ChEBI 77992

Formed in:
- NADPH + O2 + H+ + Formononetin => H2O + NADP + Calycosin (rxn02156, EC 1.14.13.52)
- O2 + Formononetin + Reduced flavin <=> H2O + H+ + Calycosin + Flavin (rxn47444)
- O2 + Formononetin + reduced [NADPH--hemoprotein reductase] <=> H2O + H+ + Calycosin + oxidized [NADPH--hemoprotein reductase] (rxn49518)
Consumed in:
- Calycosin <=> Rotenone (rxn07558)
- Calycosin => 2 H+ + Pseudobaptigenin (rxn07559, EC 1.14.21.8)
- S-Adenosyl-L-methionine + Calycosin <=> S-Adenosyl-homocysteine + H+ + 7-hydroxy-4'5'-dimethoxyisoflavone (rxn25331, EC 2.1.1.-)
- S-Adenosyl-L-methionine + Calycosin => S-Adenosyl-homocysteine + 2',7-dihydroxy-4',5'-dimethoxyisoflavone (rxn25333)
- NADPH + O2 + H+ + Calycosin => 2 H2O + NADP + Pseudobaptigenin (rxn39854)
- O2 + Calycosin + Reduced flavin <=> 2 H2O + H+ + Pseudobaptigenin + Flavin (rxn45189)
- UDP-glucose + Calycosin <=> UDP + 3'-hydroxy-4'-methoxyisoflavone-7-O-beta-D-glucoside (rxn47717)
- O2 + Calycosin + reduced [NADPH--hemoprotein reductase] <=> 2 H2O + H+ + Pseudobaptigenin + oxidized [NADPH--hemoprotein reductase] (rxn49819)